Tola_2572 regulon
Psychromonas sp. CNPT3, RegPrecise 3

Regulator family: GntR/MocR
Regulator locus tag: PCNPT3_11514
Regulog: Tola_2572 - Psychromonadaceae/Aeromonadales
Regulator type: Transcription factor
Size: 2 genes in 2 operons
Method: comparative genomics reconstruction; positions are relative to the first gene's start codon

Regulated operons:
- COG2084. Site: ATTGACATAGGTCAAT at -65 (score 5.9). Genes: COG2084 (PCNPT3_11509): 3-hydroxyisobutyrate dehydrogenase and related beta-hydroxyacid dehydrogenases.
- Tola_2572. Site: ATTGACCTATGTCAAT at -263 (score 5.9). Genes: Tola_2572 (PCNPT3_11514): Transcriptional regulator, GntR family.
